SMR3B (Homo sapiens): relations recorded in Comparative Toxicogenomics Database
Pathway Commons computed the links between genes from records about chemicals. Many just mean that two genes share a chemical or a treatment in the cited papers.

SMR3B has its state changed by ABCB1 [PMID 23896426, 25728017]; ALAD [PMID 16341691, 19515364, 20510440, 23896426, 30025905, 30081045]; ALDH2 [PMID 23896426, 28212632]; BACH1 [PMID 23896426, 36096218]; GCLM [PMID 23896426, 25728017]; GSTT1 [PMID 23896426, 25728017]; HECTD4 [PMID 23896426, 28212632]; MT2A [PMID 22005883, 23896426]; MYL2 [PMID 23896426, 28212632]; SLC11A2 [PMID 23896426, 25483413]; SLC4A7 [PMID 17687451, 23896426]; STIM1 [PMID 23896426, 24953315]; TRPC1 [PMID 23896426, 24953315]; VDR [PMID 19515364, 20692022, 23433214, 23896426].
SMR3B is affected by aflatoxin B1 [PMID 27153756]; benzo[a]pyrene [PMID 27901495]; bisphenol A [PMID 31601247]; fenfluramine [PMID 22140631]; fulvestrant [PMID 31601247]; lead(0).